Organism: Rattus norvegicus
Source: PhosphoSitePlus kinase-substrate dataset
Notation: residue and position, then seven residues on each side, with modifiable residues in lower case

Substrates (1):
- Csnk1d (casein kinase 1, delta): S370 MERERKVsMRLHRGA (in vitro, human kinase)

Kinase: Clk2 (CDC-like kinase 2)
